EHHADH (enoyl-CoA hydratase and 3-hydroxyacyl CoA dehydrogenase)
Homo sapiens, PhosphoSitePlus regulatory sites

Protein type: Amino Acid Metabolism - lysine degradation; Amino Acid Metabolism - tryptophan; Amino Acid Metabolism - valine, leucine and isoleucine degradation; Carbohydrate Metabolism - butanoate; Carbohydrate Metabolism - propanoate; EC 1.1.1.35; EC 4.2.1.17; EC 5.3.3.8; Isomerase; Lipid Metabolism - fatty acid; Lyase; Mitochondrial; Other Amino Acids Metabolism - beta-alanine; Oxidoreductase; Secondary Metabolites Metabolism - limonene and pinene degradation
UniProt: Q08426

Modified sites with a known effect (3):
- K165 acetylation: ILADEALkLGILDKV | domain ECH_1 | function: enzymatic activity, induced | PMID 20167786
- K346 acetylation: MITSVLEkEASKMQQ | domain 3HCDH_N | function: enzymatic activity, induced | PMID 20167786
- K584 acetylation: KGWYQYDkPLGRIHK | function: enzymatic activity, induced | PMID 20167786
